Organism: Bordetella petrii (strain ATCC BAA-461 / DSM 12804 / CCUG 43448 / CIP 107267 / Se-1111R)

Sub-pathway: L-homocysteine from S-adenosyl-L-homocysteine
Step 1 of 1: Adenosylhomocysteinase, gene ahcY (Bpet4763), UniProt A9IGY5, EC 3.13.2.1
  S-adenosyl-L-homocysteine + H2O = L-homocysteine + adenosine [RHEA:21708]
  Cofactors: NAD(+)
  Location: Cytoplasm
  Evidence for the pathway: by sequence model

Pathway: L-homocysteine biosynthesis (amino-acid biosynthesis) in Bordetella petrii (strain ATCC BAA-461 / DSM 12804 / CCUG 43448 / CIP 107267 / Se-1111R).
